Caption: The proposed metabolic pathway of regorafenib in humans in vivo
Paper: Mass balance, metabolic disposition, and pharmacokinetics of a single oral dose of regorafenib in healthy human subjects. Michael Gerisch, et al. Cancer Chemother Pharmacol. 2018;81(1):195-206. PMC5754413, F4
Pathway figure: Proposed metabolic pathway of regorafenib in humans in vivo
